Pathway: IMP biosynthesis via de novo pathway
Organism: Ruminiclostridium cellulolyticum (strain ATCC 35319 / DSM 5812 / JCM 6584 / H10) (Clostridium cellulolyticum)

Class: Purine metabolism

Sub-pathway: 5-amino-1-(5-phospho-D-ribosyl)imidazole from N(2)-formyl-N(1)-(5-phospho-D-ribosyl)glycinamide
Step 2 of 2: Phosphoribosylformylglycinamidine cyclo-ligase, gene purM (Ccel_2183), UniProt B8I492, EC 6.3.3.1
  2-formamido-N(1)-(5-O-phospho-beta-D-ribosyl)acetamidine + ATP = 5-amino-1-(5-phospho-beta-D-ribosyl)imidazole + ADP + phosphate + H(+) [RHEA:23032]
  Location: Cytoplasm
  Evidence for the pathway: by sequence model

Sub-pathway: 5-formamido-1-(5-phospho-D-ribosyl)imidazole-4-carboxamide from 5-amino-1-(5-phospho-D-ribosyl)imidazole-4-carboxamide (10-formyl THF route)
Step 1 of 1: Bifunctional purine biosynthesis protein PurH, gene purH (Ccel_2181), UniProt B8I490, EC 2.1.2.3, 3.5.4.10
  (6R)-10-formyltetrahydrofolate + 5-amino-1-(5-phospho-beta-D-ribosyl)imidazole-4-carboxamide = 5-formamido-1-(5-phospho-D-ribosyl)imidazole-4-carboxamide + (6S)-5,6,7,8-tetrahydrofolate [RHEA:22192]
  IMP + H2O = 5-formamido-1-(5-phospho-D-ribosyl)imidazole-4-carboxamide [RHEA:18445]
  Evidence for the pathway: by sequence model

Sub-pathway: IMP from 5-formamido-1-(5-phospho-D-ribosyl)imidazole-4-carboxamide
Step 1 of 1: Bifunctional purine biosynthesis protein PurH, gene purH (Ccel_2181), UniProt B8I490, EC 2.1.2.3, 3.5.4.10
  (6R)-10-formyltetrahydrofolate + 5-amino-1-(5-phospho-beta-D-ribosyl)imidazole-4-carboxamide = 5-formamido-1-(5-phospho-D-ribosyl)imidazole-4-carboxamide + (6S)-5,6,7,8-tetrahydrofolate [RHEA:22192]
  IMP + H2O = 5-formamido-1-(5-phospho-D-ribosyl)imidazole-4-carboxamide [RHEA:18445]
  Evidence for the pathway: by sequence model
